# LNX1
Type: protein
Organism: Homo sapiens
Identifier: Q8TBB1
Protein name: E3 ubiquitin-protein ligase LNX

Curated causal relations that act on it:
- Ub:E2 (complex: E2 conjugating enzyme, Ubiquitin) up-regulates the activity of LNX1 by ubiquitination.
  Evidence (PMID 34199813; Homo sapiens): The ubiquitination process is mediated sequentially by three classes of enzymes consisting of a Ub-activating enzyme E1, a Ub-conjugating enzyme E2, and a Ub ligase E3. Ub is first activated by E1 in an adenosine 5′-triphosphate (ATP)-dependent manner t